Macroh2a1 (MGI:MGI:1349392)
Organism: Mus musculus
Type: Gene Ontology causal activity model

Annotated activities:
- Macroh2a1 has chromatin binding [direct assay: PMID 12082075]
- Macroh2a1 acts causally upstream of or within negative regulation of transcription by RNA polymerase II [genetic interaction: PMID 25312643]
- Macroh2a1 acts causally upstream of or within regulation of lipid metabolic process [direct assay: PMID 25526730]
- Macroh2a1 acts causally upstream of or within dosage compensation by inactivation of X chromosome [sequence orthology: PMID 11331621]
Other statements:
- Macroh2a1 (located in Barr body) [sequence orthology: PMID 11331621]
- Macroh2a1 (located in centrosome) [author statement supported by traceable reference: PMID 12082075]
- Macroh2a1 (located in condensed chromosome) [direct assay: PMID 12082075]
- Macroh2a1 (located in nucleus) [direct assay: PMID 12419249]